EC 5.6.2.1: DNA topoisomerase (BRENDA) (part 16 of 16)
Reaction: ATP-independent breakage of single-stranded DNA, followed by passage and rejoining

Protein in Lentinula edodes FMC2: studied in [Habuka 1986]
Substrates and products in Lentinula edodes FMC2: supercoiled DNA -> relaxed closed circular DNA (relaxation) [Habuka 1986]; supercoiled DNA -> relaxed closed circular DNA (positive and negative supercoiled DNA) [Habuka 1986]

Protein in Microbacterium arborescens / Microbacterium arborescens NRRL B-11,022: studied in [Bogulawski 1985]
Substrates and products in Microbacterium arborescens / Microbacterium arborescens NRRL B-11,022: supercoiled DNA -> relaxed closed circular DNA (relaxation) [Bogulawski 1985]; supercoiled DNA -> relaxed closed circular DNA (negatively supercoiled plasmid pUC9 DNA) [Bogulawski 1985]

Protein in Micrococcus luteus / Platyrrhini / Priestia megaterium: studied in [Gellert 1981]
Natural substrates and products in Micrococcus luteus / Platyrrhini / Priestia megaterium: enzyme controls the topological state of DNA [Gellert 1981]
Substrates and products in Micrococcus luteus / Platyrrhini / Priestia megaterium: supercoiled DNA -> relaxed closed circular DNA (relaxation) [Gellert 1981]

Protein in Bifidobacterium breve YIT4006: studied in [Kohsaka 1989]
Substrates and products in Bifidobacterium breve YIT4006: supercoiled DNA -> relaxed closed circular DNA (relaxation) [Kohsaka 1989]; supercoiled DNA -> relaxed closed circular DNA (specific for negatively supercoiled DNA, no activity with positively supercoiled DNA) [Kohsaka 1989]

Protein in Archaea: studied in [Tse-Dinh 1998]
Natural substrates and products in Archaea: role in control of DNA topology including regulation of supercoiling and maintenance of genetic stability [Tse-Dinh 1998]
Substrates and products in Archaea: supercoiled DNA -> relaxed closed circular DNA (relaxation) [Tse-Dinh 1998]

Protein in Mycobacterium tuberculosis Erdman: Erdman strain [Yang 1996]
Substrates and products in Mycobacterium tuberculosis Erdman: supercoiled DNA -> relaxed closed circular DNA (relaxation) [Yang 1996]; supercoiled DNA -> relaxed closed circular DNA (negatively supercoiled DNA) [Yang 1996]

Protein in Candida albicans: studied in [Fostel 1995]
Substrates and products in Candida albicans: supercoiled DNA -> relaxed closed circular DNA (relaxation) [Fostel 1995]
Inhibitors (-) in Candida albicans: Aminocatechol A-3253 (Candida enzyme is more susceptible than the human enzyme) [Fostel 1995]

Protein in Leishmania donovani AG 83: D0EG00 (contains two topoisomerase III genes) [Banerjee 2011]
Natural substrates and products in Leishmania donovani AG 83: TopIIIbeta possesses a weak, ATP-independent relaxation activity towards negatively supercoiled DNA only [Banerjee 2011]
Substrates and products in Leishmania donovani AG 83: the active site tyrosine is located at the 327 position within a highly conserved GYISYPRTES sequence [Banerjee 2011]

Protein in Mycobacterium tuberculosis ATCC 25618: topA (P9WG49) [Garcia 2018]
Substrates and products in Mycobacterium tuberculosis ATCC 25618: 5'-biotin-labeled 32-mer oligonucleotide -> ? (for the cleavage assay, a 5'-biotin-labeled 32-mer oligonucleotide (5'-CAGTGAGCGAGCTTCCGCTTGACATCCCAATA-3'), which contains the strong topoisomerase site of mycobacterial TopoI, is used as substrate leading to a 19-mer product) [Garcia 2018]; supercoiled plasmid pBR322 -> ? (relaxation reaction in vitro) [Garcia 2018]

Protein in Salmonella enterica subsp. enterica serovar Typhimurium: studied in [Sutcliffe 1989]
Substrates and products in Salmonella enterica subsp. enterica serovar Typhimurium: supercoiled DNA -> relaxed closed circular DNA (relaxation) [Sutcliffe 1989]

Inhibitors (-) in unnamed organism: Inhibition: PLHomo sapiens [Christmann-Franck 2007]
Variants in unnamed organism: Escherichia coli (H365E) [Perry 2002]

Protein in Streptomyces coelicolor M145: studied in [Bao 2004]
Substrates and products in Streptomyces coelicolor M145: enzyme exhibits highly efficient reverse transcriptase activity in addition to their predicted functions [Bao 2004]

Protein in Staphylococcus aureus C-66: topA (Q06AK7) [Park 2011]
Substrates and products in Staphylococcus aureus C-66: Sau-TopoI enzyme converts negatively supercoiled form I DNA to relaxed form II DNA in ATP-independent and Mg2+-dependent manners. Cleavage site mapping shows that the enzyme preferentially binds to and cleaves the sequence GGNN-/-CAT, with N and -/- representing any nucleotide and cleavage site, respectively [Park 2011]

Protein in Mycobacterium tuberculosis H37Ra / ATCC 25177: topA (A5U8X0) [Godbole 2012]
Substrates and products in Mycobacterium tuberculosis H37Ra / ATCC 25177: enzyme activity on relaxation of supercoiled pUC18 DNA or on 5' end labeled oligonucleotides having the strong topoisomerase I site, the enzyme cleaves DNA at preferred sites in a pattern similar to its ortholog from Mycobacterium smegmatis [Godbole 2012]

Protein in Desulfurococcus amylolyticus DSM 3822: studied in [Slesarev 1991]
Substrates and products in Desulfurococcus amylolyticus DSM 3822: DNA -> ? (specific for single-stranded DNA, the enzyme drives extensive unwinding of closed circular DNA at high temperature. At 60-80°C it relaxes negatively but not positively supercoiled DNA. At 95°C, the enzyme unwinds both positively and negatively supercoiled substrates and produces extensively unwound form I* and I** DNA) [Slesarev 1991]

Protein in Saccharolobus solfataricus P2: studied in [Valenti 2010]
Natural substrates and products in Saccharolobus solfataricus P2: supercoiled DNA -> ? (reverse gyrase induces unwinding of synthetic four-way junctions as well as forked DNA substrates, following a mechanism independent of both the ATPase and the strand cutting activity of the enzyme. Reverse gyrase works like an ATP-independent helix-destabilizing protein specific for branched DNA structures) [Valenti 2010]

Protein in Thermotoga maritima DSM 3109: topA (P46799) [Viard 2001]
Substrates and products in Thermotoga maritima DSM 3109: DNA -> ? (the enzyme exhibits a very high DNA relaxing activity. Strong preference for a cytosine at position -4 of the cleavage) [Viard 2001]

Protein in Saccharomyces cerevisiae W303-1A: studied in [D'Alfonso 2016]
Substrates and products in Saccharomyces cerevisiae W303-1A: the enzyme recruits Sir2p to the rDNA [D'Alfonso 2016]

Variants in mutant shows a shift in maximal relaxation to above pH 8.5, mutant enzyme is less able than the wild type enzyme to relax negatively supercoiled DNA: H365D [Perry 2002]

Variants in H365N / H365Q: mutant shows a shift in maximal relaxation to above pH 8.5, mutant enzyme is less able than the wild type enzyme to relax negatively supercoiled DNA (Escherichia coli) [Perry 2002]

Variants in H365R: whereas wild type enzyme shows pH-dependent cleavage of oligonucleotides, cleavage by the mutant enzyme is pH-independent. Cleaves DNA with rates similar to the wild-type enzyme, mutant shows a shift in maximal relaxation to above pH 8.5, mutant enzyme is less able than the wild type enzyme to relax negatively supercoiled DNA (Escherichia coli) [Perry 2002]

Protein in Bacillus cereus ATCC 14579: topB (Q81IH1) (ATCC14579) [Li 2006]

Protein in Mus musculus BALB/c: male mice [Kurtzberg 2011]

Protein in Escherichia coli RFM475: gene topA [Liu 2011b]

Protein in Sulfolobus islandicus Rey15A: SiRe_1176 (F0NEW3) (E233, spontaneous uracil-auxotrophic mutant derived from Sulfolobus islandicus Rey15A) [Li 2011]

Protein in Thermotoga maritima MSB8 / DSM 3109 / ATCC 43589: topA (P46799) [Hansen 2006]

References:
[Habuka 1986] Habuka, H.K.N.; Shishido, K. Purification and characterization of type I DNA topoisomerase from Lentinus edodes (1986), FEMS Microbiol. Lett., 37, 169-172.
[Bogulawski 1985] Bogulawski, G.; Armilei, G. A DNA topoisomerase and supercoiled DNA-specific endonuclease from Flavobacterium arborescens (1985), J. Biotechnol., 2, 149-155.
[Gellert 1981] Gellert, M. DNA topoisomerases (1981), Annu. Rev. Biochem., 50, 879-910.
[Kohsaka 1989] Kohsaka, T. Purification and characterization of a DNA topoisomerase I from Bifidobacterium breve (1989), Agric. Biol. Chem., 53, 3357-3358.
[Sutcliffe 1989] Sutcliffe, J.A.; Gootz, T.D.; Barrett, J.F. Biochemical characteristics and physiological significance of major DNA topoisomerases (1989), Antimicrob. Agents Chemother., 33, 2027-2033.
[Tse-Dinh 1998] Tse-Dinh, Y.C. Bacterial and archeal type I topoisomerases (1998), Biochim. Biophys. Acta, 1400, 19-27.
[Yang 1996] Yang, F.; Lu, G.; Rubin, H. Cloning, expression, purification and characterization of DNA topoisomerase I of Mycobacterium tuberculosis (1996), Gene, 178, 63-69.
[Fostel 1995] Fostel, J.; Montgomery, D. Identification of the aminocatechol A-3253 as an in vitro poison of DNA topoisomerase I from Candida albicans (1995), Antimicrob. Agents Chemother., 39, 586-592.
[Perry 2002] Perry, K.; Mondragon, A. Biochemical characterization of an invariant histidine involved in Escherichia coli DNA topoisomerase I catalysis (2002), J. Biol. Chem., 277, 13237-13245.
[Bao 2004] Bao, K.; Cohen, S.N. Reverse transcriptase activity innate to DNA polymerase I and DNA topoisomerase I proteins of Streptomyces telomere complex (2004), Proc. Natl. Acad. Sci. USA, 101, 14361-14366.
[Christmann-Franck 2007] Christmann-Franck, S.; Fermandjian, S.; Mirambeau, G.; Der Garabedian, P.A. Molecular modelling studies on the interactions of human DNA topoisomerase IB with pyridoxal-compounds (2007), Biochimie, 89, 468-473.
[Li 2006] Li, Z.; Hiasa, H.; DiGate, R. Characterization of a unique type IA topoisomerase in Bacillus cereus (2006), Mol. Microbiol., 60, 140-151.
[Park 2011] Park, J.E.; Kim, H.I.; Park, J.W.; Park, J.K.; Lee, J.S. Cloning and biochemical characterization of Staphylococcus aureus type IA DNA topoisomerase comprised of distinct five domains (2011), Arch. Biochem. Biophys., 508, 78-86.
[Kurtzberg 2011] Kurtzberg, L.S.; Roth, S.; Krumbholz, R.; Crawford, J.; Bormann, C.; Dunham, S.; Yao, M.; Rouleau, C.; Bagley, R.G.; Yu, X.J.; Wang, F.; Schmid, S.M.; Lavoie, E.J.; Teicher, B.A. Genz-644282, a novel non-camptothecin topoisomerase I inhibitor for cancer treatment (2011), Clin. Cancer Res., 17, 2777-2787.
[Banerjee 2011] Banerjee, B.; Sen, N.; Majumder, H.K. Identification of a functional type IA topoisomerase, LdTopIIIbeta, from kinetoplastid parasite Leishmania donovani (2011), Enzyme Res., 2011, 230542.
[Godbole 2012] Godbole, A.A.; Leelaram, M.N.; Bhat, A.G.; Jain, P.; Nagaraja, V. Characterization of DNA topoisomerase I from Mycobacterium tuberculosis: DNA cleavage and religation properties and inhibition of its activity (2012), Arch. Biochem. Biophys., 528, 197-203.
[Liu 2011b] Liu, I.F.; Sutherland, J.H.; Cheng, B.; Tse-Dinh, Y.C. Topoisomerase I function during Escherichia coli response to antibiotics and stress enhances cell killing from stabilization of its cleavage complex (2011), J. Antimicrob. Chemother., 66, 1518-1524.
[Slesarev 1991] Slesarev, A.I.; Zaitzev, D.A.; Kopylov, V.M.; Stetter, K.O.; Kozyavkin, S.A. DNA topoisomerase III from extremely thermophilic archaebacteria. ATP-independent type I topoisomerase from Desulfurococcus amylolyticus drives extensive unwinding of closed circular DNA at high temperature (1991), J. Biol. Chem., 266, 12321-12328.
[Valenti 2010] Valenti, A.; Perugino, G.; Varriale, A.; D'Auria, S.; Rossi, M.; Ciaramella, M. The archaeal topoisomerase reverse gyrase is a helix-destabilizing protein that unwinds four-way DNA junctions (2010), J. Biol. Chem., 285, 36532-36541.
[Li 2011] Li, X.; Guo, L.; Deng, L.; Feng, D.; Ren, Y.; Chu, Y.; She, Q.; Huang, L. Deletion of the topoisomerase III gene in the hyperthermophilic archaeon Sulfolobus islandicus results in slow growth and defects in cell cycle control (2011), J. Genet. Genomics, 38, 253-259.
[Hansen 2006] Hansen, G.; Harrenga, A.; Wieland, B.; Schomburg, D.; Reinemer, P. Crystal structure of full length topoisomerase I from Thermotoga maritima (2006), J. Mol. Biol., 358, 1328-1340.
[Viard 2001] Viard, T.; Lamour, V.; Duguet, M.; Bouthier de la Tour, C. Hyperthermophilic topoisomerase I from Thermotoga maritima A very efficient enzyme that functions independently of zinc binding (2001), J. Biol. Chem., 276, 46495-46503 .
[D'Alfonso 2016] D'Alfonso, A.; Di Felice, F.; Carlini, V.; Wright, C.M.; Hertz, M.I.; Bjornsti, M.A.; Camilloni, G. Molecular mechanism of DNA topoisomerase I-dependent rDNA silencing Sir2p recruitment at ribosomal genes (2016), J. Mol. Biol., 428, 4905-4916 .
[Garcia 2018] Garcia, M.T.; Carreno, D.; Tirado-Velez, J.M.; Ferrandiz, M.J.; Rodrigues, L.; Gracia, B.; Amblar, M.; Ainsa, J.A.; de la Campa, A.G. Boldine-derived alkaloids inhibit the activity of DNA topoisomerase I and growth of Mycobacterium tuberculosis (2018), Front. Microbiol., 9, 1659.